iron reduction and absorption

Organism: Arabidopsis thaliana
Source: AraCyc 15.0

Reaction steps:
1. 2 Fe(III)-siderophore + NADH => 2 Fe(II)-siderophore + NAD+ + H+ (EC 1.16.1.7; FERRIC-CHELATE-REDUCTASE-RXN)
   enzyme: ferric-chelate reductase, encoded by AT1G01590.1; evidence: computational, experimental, PMID 10067892
   enzyme: ferric chelate reductase, encoded by AT5G49740.1; evidence: experimental, PMID 16006655
   enzyme: ferric-chelate reductase, encoded by AT1G23020.2, AT5G23990.1; evidence: computational, experimental, PMID 16006655
   enzyme: ferric-chelate reductase (NADH), encoded by AT1G01580.2, AT5G23990.2, AT5G49730.1; evidence: computational
   enzyme: ferric-chelate reductase, encoded by AT5G23980.1; evidence: experimental, PMID 10067892
   enzyme: ferric-chelate reductase, encoded by AT5G50160.1; evidence: experimental, PMID 16006655
   enzyme: ferric-chelate reductase, encoded by AT5G49740.1; evidence: experimental, PMID 18647837, 16006655
   enzyme: ferric-chelate reductase, encoded by AT1G01580.1; evidence: computational, experimental, PMID 10067892, 16006655
2. an Fe(II)-siderophore + H+ => a siderophore + Fe2+ (RXN-14960; spontaneous)
3. 2 Fe2+ [out] => 2 Fe2+ [in] (TRANS-RXN-171; location: extracellular space to cytosol)
   enzyme: iron regulated transporter, encoded by AT4G19690.2; evidence: experimental, PMID 12084823
   enzyme: iron regulated transporter, encoded by AT4G19680.2; evidence: experimental, PMID 11389759

Genes (10): FRO1, FRO7, FRO3, FRO5, FRO2, FRO4, FRO8, FRO6, IRT1, IRT2

Identifier: PWY-5934
Synonyms: Fe(III)-reduction; Fe(II) transport; Fe(III)-chelation and Fe(II) transport; strategy I iron uptake
Pathway class: Iron Metabolism
Evidence: experimental
References: PMID 10067892, 11389759, 12084823

Summary:
Iron deficiency effects all aspects of plant development especially photosynthesis, respiration, and growth processes. Though abundant in soil iron is frequently in an insoluble form and consequently plants have evolved several tightly regulated strategies to absorb this vital micronutrient. Chelation of Fe3+ by secreted molecules from the plant roots is one such strategy [PMID 17449639]. Under low Fe conditions an iron chelate reductase is induced wich reduce the Fe3+ to Fe2+. This is then taken into the plant by Fe-regulated transporters in the roots, this mechanism is wide spread in non graminaceous plants.
